# CC1627 regulon

Organism: Caulobacter segnis ATCC 21756
Source: RegPrecise 3
Regulator type: Transcription factor
Regulation mode: repressor
Size: 8 genes in 3 operons
Method: comparative genomics reconstruction; positions are relative to the first gene's start codon

Regulated operons:
- Cseg_2107-Cseg_2106. Site: CAATGTAACCCATTTCATGG at -119 (score 4.7). Genes: Cseg_2107: Glucose-methanol-choline (GMC) oxidoreductase:NAD binding site; Cseg_2106: hypothetical protein.
- Cseg_2113-Cseg_2112-Cseg_2111-Cseg_2110-cyc. Site: CGATGATTTCGATTACATCG at -81 (score 4.4). Genes: Cseg_2113: nucleoside:H symporter; Cseg_2112: Sugar phosphate isomerases/epimerases; Cseg_2111: Oxidoreductase (EC 1.1.1.-); Cseg_2110: Sugar phosphate isomerases/epimerases; cyc (Cseg_2109): Cytochrome c2.
- Cseg_2114. Site: CGATGTAATCGAAATCATCG at -118 (score 4.4). Genes: Cseg_2114: Transcriptional regulator, LacI family.

Biological process: Sugar utilization
Regulator family: LacI
Regulator locus tag: Cseg_2114
Regulog: CC1627 - Caulobacterales
